MNXR185011: reaction in the MetaNetX namespace

Reaction: diphosphate (MNXM11) + 3O,4-dimethyl,5-hydroxy L-tyrosyl-[SfmC L-tyrosyl-carrier-protein] (MNXM147803) + AMP (MNXM728294) = 5-hydroxy-3-methyl-O-methyl-L-tyrosine (MNXM147841) + ATP (MNXM3) + ACP (MNXM740696)
Not balanced or not checked.
Compounds:
- diphosphate (MNXM11; chebi:33019), HO7P2, charge -3, SMILES [H]OP(=O)([O-])OP(=O)([O-])[O-]
- 3O,4-dimethyl,5-hydroxy L-tyrosyl-[SfmC L-tyrosyl-carrier-protein] (MNXM147803; metacycM:3O-4-dimethyl-5-OH-L-tyr-SfmC), C25H39N4O11PS*2, charge 0, SMILES [*]N[C@@H](COP(=O)([O-])OCC(C)(C)[C@@H](O)C(=O)NCCC(=O)NCCSC(=O)[C@@H]([NH3+])CC1=CC(O)=C(OC)C(C)=C1)C([*])=O
- AMP (MNXM728294; chebi:456215), C10H12N5O7P, charge -2, SMILES NC1=NC=NC2=C1N=CN2[C@@H]1O[C@H](COP(=O)([O-])[O-])[C@@H](O)[C@H]1O
- 5-hydroxy-3-methyl-O-methyl-L-tyrosine (MNXM147841; chebi:87846), C11H15NO4, charge 0, SMILES COC1=C(O)C=C(C[C@H]([NH3+])C(=O)[O-])C=C1C
- ATP (MNXM3; chebi:30616), C10H12N5O13P3, charge -4, SMILES NC1=NC=NC2=C1N=CN2[C@@H]1O[C@H](COP(=O)([O-])OP(=O)([O-])OP(=O)([O-])[O-])[C@@H](O)[C@H]1O
- ACP (MNXM740696; seedM:cpd11493)

The same reaction in each source database:
- ModelSEED rxn43188: ATP + ACP + 3-hydroxy-5-methyl-O-methyltyrosine = PPi + AMP + 3O-4-dimethyl-5-OH-L-tyr-SfmC
